Pathway figure: Photorespiration
Paper: Ecological Aspects of the Distribution of Different Autotrophic CO2 Fixation Pathways . Ivan A. Berg. Appl Environ Microbiol. 2011 Mar;77(6):1925-1936. PMC3067309, FIG. 2

Caption: Photorespiration. RubisCO-catalyzed oxygenation of ribulose-1,5-bisphosphate (enzyme 1) leads to the formation of 3-phosphoglycerate and 2-phosphoglycolate. 3-Phosphoglycerate returns to the CB cycle, whereas 2-phosphoglycolate is converted to glycolate by 2-phosphoglycolate phosphatase (enzyme 2). Glycolate can either be excreted or oxidized to glyoxylate by glycolate dehydrogenase or glycolate oxidase (enzyme 3). In the classical pathway functioning in, e.g., plants, glyoxylate is converted to glycine by glutamate-glyoxylate aminotransferase (enzyme 4) and serine-glyoxylate transaminase (enzyme 5). One molecule of glycine is then oxidized by the glycine decarboxylase complex (enzymes 6) to methylene-tetrahydrofolate (THF), which reacts with the second glycine molecule in the reaction, catalyzed by serine hydroxymethyltransferase (enzyme 7). The resulting serine is transaminated to hydroxypyruvate (enzyme 5) and then converted to 3-phosphoglycerate by hydroxypyruvate reductase (enzyme 8) and glycerate kinase (enzyme 9). An alternative pathway of glyoxylate assimilation is the condensation of two glyoxylate molecules giving rise to tartronic semialdehyde (glyoxylate carboligase [enzyme 10]). Tartronic semialdehyde reductase reaction (enzyme 11) leads to glycerate, and the latter is converted to 3-phosphoglycerate. Ribulose-1,5-bisphosphate regeneration proceeds via the CB cycle reactions (step 12). In some cases, glyoxylate can also be completely oxidized to CO2 in reactions catalyzed by hydroxyacid dehydrogenase (enzyme 13), oxalate decarboxylase (enzyme 14), and formate dehydrogenase (enzyme 15). All of these pathways can be found in cyanobacteria ().
